Reaction: beta-L-fucose + NADP(+) = L-fucono-1,5-lactone + H(+) + NADPH
Mass and charge balanced.

The same reaction in each source database:
- KEGG: beta-L-Fucopyranose + NADP+ <=> L-Fucono-1,5-lactone + NADPH + H+
- MetaCyc: beta-L-fucopyranose + NADP+ => L-fucono-1,5-lactone + NADPH + H+
- Rhea: beta-L-fucose + NADP(+) = L-fucono-1,5-lactone + NADPH + H(+)

Names: beta-L-fucopyranose:NADP+ 1-oxidoreductase; L-fucose dehydrogenase
EC numbers: 1.1.1.435 (L-fucose dehydrogenase)
Source identifiers: KEGG R13105, MetaCyc RXN-22637, Rhea 75215
MetaNetX MNXR202238
